Styrene degradation in Acinetobacter baumannii ATCC 19606 = CIP 70.34 = JCM 6841
Subsystem of Curated model of A. baumannii ATCC 19606 (BioModels MODEL2406250008), a genome-scale metabolic model of Acinetobacter baumannii ATCC 19606 = CIP 70.34 = JCM 6841. It holds 4 reactions and 5 genes.

1. Phenylacetaldehyde:NAD+ oxidoreductase, EC 1.2.1.5, 1.2.1.39
   Phenylacetaldehyde + NAD+ + H2O <-> Phenylacetic acid + NADH + H+  (cytoplasm)
   Genes: PROKKA_02778

2. 2-phenylacetamide amidohydrolase, EC 3.5.1.4
   2-Phenylacetamide + H2O <-> Phenylacetic acid + Ammonia  (cytoplasm)
   Genes: PROKKA_02766 or PROKKA_03618

3. 4-Maleylacetoacetate cis-trans-isomerase, EC 5.2.1.2
   4-Maleylacetoacetate -> 4-Fumarylacetoacetate  (cytoplasm)
   Genes: PROKKA_01309

4. 4-fumarylacetoacetate fumarylhydrolase, EC 3.7.1.2
   4-Fumarylacetoacetate + H2O -> Acetoacetate + Fumarate  (cytoplasm)
   Genes: PROKKA_01308

Genes: PROKKA_01308, PROKKA_02778, PROKKA_02766, PROKKA_03618, PROKKA_01309